ochratoxin A (part 1 of 7)
Homo sapiens, Comparative Toxicogenomics Database, MeSH C025589

Ochratoxin A results in decreased expression of mRNA:
- AARS1, AGGF1, ASNS, ATF3, ATF4, BCL2L11, CAPN6, CLCF1, CSNK2A1, CTH, EHBP1, EPRS1, ERO1A, FAM114A1, FBXO22, FN1, FNDC3B, FSD1L, GARS1, GCLM, GCNT3, GSTCD, GTF3C5, KRAS, LARS1, LIMCH1, LPP, MAP4K4, MARS1, MGAT4B, MIR1181, MIR134, MIR21, MIR23B, MIR29B1, MIR331, MIR3663, MIR4271, MIS18BP1, MTUS1, MYO1B, NOTCH2, NQO1, OGFRL1, PARP12, PGGT1B, PHGDH, PHLDB2, PTP4A1, RNF144B, RUNX2, SARS1, SERTAD1, SLC1A4, SLC1A5, SLC39A6, SLFN5, SQSTM1, SRPRA, TARS1, TNFAIP3, TNFSF9, TP53INP1, TRIAP1, VARS1, VPS50, WIPF1, XBP1, XDH, YARS1, ZMAT3, ZNF195 (PMID 30559759)
- ABCB6, ACAA1, AKR1C1, AKR1C2, AKR1C3, ALG13, APOL1, ATP2A2, B4GALT7, CCL14, CCNG1, CD24, CD2BP2, CEBPB, COMMD10, COQ7, CUL7, CYB5R3, DHCR7, DIDO1, DLEU2, DPAGT1, ECI1, EML4, F5, FADS1, FUT6, GCFC2, GSTO1, H2AX, IDH3B, IDH3G, IGF2, IGFBP1, MAPRE1, MPDU1, NAA40, NAGA, ORMDL2, PCK2, PDK3, PECR, PFKL, PGK1, PIGV, PIGZ, PLIN2, PPP2R1B, PPP3CB, PREB, PROX1, PTEN, RBBP4, RHOB, SBF1, SC5D, SCD, SHC1, SLC11A2, SPTBN1, STAM2, TARDBP, TRRAP, TUBB1, UCP2, ZNF652 (PMID 19287073)
- ARFGEF1, ARL4C, ARL5A, B3GNT2, BLCAP, CIRBP, COMMD2, EHD4, ENSA, ERBB4, FAHD1, HMGB2, KAT14, KCNJ1, KCNJ15, KLHDC2, LRATD1, MED21, MPRIP, NAGK, NRG1, PAPOLA, PRP4K, RAP2B, RASGRP1, RFC4, RUFY1, SCAF8, SOS2, SPATA7, STX7, TMEM37, TMEM50B, TRAK1, TRIM24, UPF3B, WDR33 (PMID 22124623)
- AMIGO2, ASXL1, CCNA2, CDK14, CEP55, CLASP2, CNOT2, CTNND1, DDX21, DDX50, DMTF1, DNAJA2, ECT2, GBP1, HSPA2, IFI16, KIF18A, MTERF3, NCOA3, NUP133, PMS1, PWP1, RAD1, RAD54B, RIPK2, RNF8, TDG, TFDP2, TOPBP1, TRAK2, TRIB3, TSNAX, TWF1, ZBTB18, ZNF518A, ZZZ3 (PMID 29098329)
- AMOTL2, BBC3, CCNE2, CDKN1B, CDKN2B, CLDN23, CTSK, E2F2, E2F3, EIF2AK3, EP300, EZR, FOS, GADD45A, GADD45B, GADD45G, IL12A, MAP3K1, MAP3K14, MAP3K8, MARVELD3, MCL1, MDM2, NFKBIA, PARD6B, PIK3R3, PMAIP1, RAPGEF2, RAPGEF6, RIPK1, RUNX1, TICAM1, TRAF6, TUBAL3, WEE1 (PMID 30763683)
- ABCG1, ARRDC3, BIRC3, PRMT2IP, CCNG2, CD69, DDIT3, DDIT4, EVI2A, FRAT1, GPR18, HYLS1, ID2, IER3, IFRD1, ISL2, KLF2, NANOS1, NFE2L3, PNRC1, RGS2, S1PR1, SEMA3G, SGK1, SHISA2, TMCO6, TMEM177, VLDLR, XAF1, ZNF628 (PMID 24356939)
- BAG3, BAK1, BCL2L12, CASP2, CCNE1, CDC23, CDC25A, CDC26, CDC34, CDC6, CDC7, CDK10, MIR1268A, MIR32, MIR374A, MIR374B, MIR454, MIR590, MIR92B, PDCD10, PDCD4, TNFAIP1, TNFRSF12A (PMID 30428381)
- ABI3, ANG, ARHGAP35, CDK5R1, CNTN4, CXCL8, CXCR4, ITK, LAMB1, MAPK12, MYL5, PIK3CD, PIK3R5, PLCG1, PLCG2, PLPP1, SEMA4F, SIAH1, SPHK1, THY1, UBB (PMID 26314263)
- AKR1A1, AKR1B10, ALDH3A2, BLVRA, BLVRB, FECH, G6PD, GLRX, GLS, GPX1, GPX7, GSTM3, GSTM4, GSTP1, GSTZ1, KEAP1, PTGR1, UGDH, UGT2B7 (PMID 32905824)
- APAF1, CASP3, CASP7, CASP8, CASP9, CDKN1A, DIABLO, FADD, FAS, GADD45A, HMOX1, HSPA1A, JUN, MYC, PCNA, TNFRSF1A (PMID 17316727)
- ABCC2, ALOX5, CYP1A1, CYP2A6, CYP2B6, CYP3A4, CYP3A5, NAT2, PTGS2 (PMID 26505656)
- A2M, ARG1, ATP1B1, BAAT, CLDN2, HNF4A, MUC1, SFN (PMID 30008028)
- GRIN1, LPO, MTOR, OLIG2, SHANK2, SLC6A4, VDAC1 (PMID 34748853)
- AIFM1, BAX, BCL2, BCL2L1, BID, SDHA (PMID 24755393)
- MT-CO1, MT-CO3, MT-ND4, RNR2, SRXN1 (PMID 34015425)
- NDUFA2, PARP1, SDHB, TFAM (PMID 34481902)
- SLC30A7, SLC39A1, SLC39A7, SLC39A9 (PMID 19720134)
- CCNB1, CDC25C, CDK1 (PMID 20060447)
- CLDN3, CLDN4, OCLN (PMID 27153755)
- HSPA5, HSPA9, HSPB1 (PMID 19051279)
- BIRC5, IL2 (PMID 27193732)
- CDH1, SLC5A1 (PMID 29673704)
- G6PC1, NR1I2 (PMID 26341324)
- CDK4 (PMID 31154016)
- CHKA (PMID 32910239)
- HIF1A (PMID 30876885)
- IDH1 (PMID 32835834)

Ochratoxin A results in increased expression of mRNA:
- ASIC1, ATP2C1, ATP6V0C, BMP4, CABP1, CAPZB, CD22, CD81, COCH, COL6A1, COPZ2, CRHR1, CRLF1, DGCR6, DNAJC4, E2F1, EPHB1, EPHB6, ERP44, FBN2, FKBP1A, FKBP2, FKBP8, GPC1, GPX4, GRIN1, GSTM3, HLA-B, HLA-C, HLA-E, HLA-F, HSPA6, IFI6, IFITM3, IL13, IL17RC, MMP11, MRC2, MSLN, NECTIN1, NFATC1, POLR2I, PPP1R14B, PRDX2, PRELP, PRKACA, PRKCSH, PTGDS, SERPINA1, SLC50A1, SPATA20, SPOCK1, ST3GAL5, TIMP2, TNFAIP3 (PMID 29098329)
- ANLN, ATF6, ATPAF1, AZI2, BDH2, CA10, COL21A1, CTBS, CYP39A1, DDX24, DLD, EDN1, EFCAB14, EFEMP1, EIF1, EIF2S2, ESRRG, ETV1, DIPK1A, FBXO15, FRMD3, FTH1, FUCA1, G2E3, HMCN1, HMGN5, IPCEF1, ITPKB, JKAMP, KCNIP1, KCNJ1, KLHL3, LRBA, METTL9, MIR3065, MIR542, PAG1, PER3, PKIB, PPM1D, PRCP, PTGER4, RADX, RGL1, RRM2B, SIAE, SPART, TAGLN3, UBAP2L, WNT7B, ZNF148 (PMID 30559759)
- CDKN1B, MIR1, MIR122, MIR1224, MIR1246, MIR127, MIR1271, MIR129, MIR1290, MIR1299, MIR132, MIR139, MIR141, MIR142, MIR144, MIR146A, MIR146B, MIR147A, MIR147B, MIR152, MIR184, MIR187, MIR190B, MIR199B, MIR200B, MIR200C, MIR215, MIR219A1, MIR3074, MIR3135B, MIR34C, MIR3529, MIR372, MIR3934, MIR449A, MIR449C, MIR4791, MIR497, MIR517A, MIR548AB, MIR548BA, MIR548E, MIR629, MIR6500, TNFRSF10D (PMID 30428381)
- ATP5F1B, ATP5F1D, ATP5PF, CAT, COX5B, COX7A2L, COX8A, CYBA, CYP1A1, FOS, GPX1, GPX3, JUNB, NDUFA1, NDUFA10, NDUFA3, NDUFA7, NDUFB2, NDUFB7, NDUFC1, NDUFS6, NDUFS7, NQO1, SOD2, SOD3, TXN2, UCP2, UCP3, UGT1A6, UQCR11, UQCRH, UQCRQ, XDH (PMID 17316727)
- ACTN1, AIMP1, AZU1, CLIC4, CTNNB1, EZR, F11R, ITGA4, ITGAL, ITGB2, JAM3, MAPK14, NF1, NRDC, PARD6B, PECAM1, PIK3CA, PIK3CB, PIK3CG, PRKCB, PTEN, PTK2, PTPN11, RAPGEF4, RASSF5, ROCK1, ROCK2, S100P, SPON2, SYK, TGFB2, VAV3 (PMID 26314263)
- AK2, AOC3, AVIL, C9, CTNNA1, DCUN1D5, DIS3L2, DPY19L1, FGF18, FRZB, GP5, GTF2H5, H1-6, HBS1L, IL1R2, JMJD6, KANK1, KRT15, MBP, PLAUR, PRG2, RPA1, RPL13, RPP30, RPS15, SORD, SPATS2L, STC1, TPM3 (PMID 22124623)
- AFP, APP, CDKN1A, DDIT3, EREG, GADD45A, ME1, SLC7A5, SPP1 (PMID 30008028)
- CX3CR1, DNAJB4, GCNA, GNRH1, HSPA5, KRCC1, LRRC37A3, TSPOAP1 (PMID 24356939)
- AHR, CYP1A2, CYP2B6, CYP2C9, CYP3A4, CYP3A5 (PMID 21834667)
- AKR1B1, EPHX1, MAFG, PPARG, SRXN1 (PMID 32905824)
- FN1, MMP9, SMAD2, SMAD3, WNT1 (PMID 32617660)
- GCLC, HAVCR1, HMOX1, NFE2L2, NR1I2 (PMID 30291945)
- MT-ATP6, MT-ND2, MT-ND5, TXNIP (PMID 34015425)
- BAX, MMP2, TP53 (PMID 31154016)
- CXCL8, IL1A, IL6 (PMID 28286205)
- ALDH8A1, GPR17 (PMID 23824090)
- MT1A, SOD1 (PMID 23391613)
- ACTA2 (PMID 29673704)
- ANXA3 (PMID 31276768)
- BAD (PMID 24755393)
- CASP3 (PMID 39947449)
- CCN4 (PMID 27422291)
- HSD3B1 (PMID 23466516)
- MIR148A (PMID 26341324)
- MT2A (PMID 19720134)
- SIRT1 (PMID 34481902)
- SLC2A1 (PMID 32835834)
- TGFB1 (PMID 30876885)
- TGFBR1 (PMID 35543154)
- TNF (PMID 27193732)

Ochratoxin A results in increased expression of protein:
- ACACA, ACLY, ACP1, ACSS2, AHCY, APRT, ARF4, ARHGAP1, ARHGDIA, ARID3A, ARL3, ASNS, ATP6V1B2, BID, BLMH, CAD, CAPNS1, CARM1, CDK1, CFL1, CHORDC1, CKB, CMPK1, CPD, CPNE1, CSDE1, CSTB, DDX5, DNAJA2, DPYSL2, DTYMK, DYNC1H1, EIF4A1, ELP1, EPHA2, ETF1, FXR1, GARS1, GART, GFPT1, GLRX3, GMDS, GSR, GSTM3, HEXA, HSPA4, HSPA4L, HSPH1, IGF2BP1, IMPDH2, IPO4, LIN28B, MAT2A, MCM2, MCM4, MCM5, MCM6, MCM7, MTHFD1, NAMPT, NSUN2, NUDC, NUTF2, PAICS, PAK2, PCBD1, PCBP2, PDXDC1, PDXK, PFKL, PHGDH, PPA1, PPM1G, PRKAR1A, PSMD11, PSMD14, PSMD2, PSMD8, RANBP1, RHOA, RNASET2, RNH1, ROCK2, RPL10A, RPL13A, RPL3, RPL30, RPL4, RPL6, RPL7A, RPL8, RPL9, RPRD1A, RPS6KA3, SAMHD1, SARS1, SART3, SCRN1, SEC31A, SRM, STRAP, TGM2, TOMM34, TPT1, TUBA1C, TUBB2A, TUBB4B, TXN, TXNDC17, TXNL1, UBA1, UBE2K, UGT1A5, UROD, USP5, VARS1, WARS1, XPOT, YARS1, ZC3HAV1 (PMID 39638853)
- COX7C, CPS1, EEF2, HSP90AA1, NNT, PDIA3, SLC25A3, ST13 (PMID 26861962)
- ACSL4, ALOX5, ATG5, ATG7, NCOA4 (PMID 38896176)
- ATF4, CYCS, DDIT3, HSPA5, PPIF (PMID 33465424)
- ATF6, BECN1, EIF2A, EIF2AK3, MAP1LC3B (PMID 36058351)
- CYP1A1, CYP1A2, CYP3A4, HMOX1 (PMID 30291945)
- HK2, LDHA, PFKP, SLC2A1 (PMID 32835834)
- ACTA2, FN1, TGFBR1 (PMID 32617660)
- ACTB, ANXA3, PRDX2 (PMID 31276768)
- CXCL8, IL6, TNF (PMID 25532488)
- CASP3, PTEN (PMID 34101318)
- CDKN1A, MLH1 (PMID 39117293)
- CDKN2A, H2AX (PMID 28286205)
- HAVCR1, HSPA9 (PMID 31369848)
- BAX (PMID 20549612)
- CYP19A1 (PMID 23296098)
- ERN1 (PMID 36587836)
- HSD3B1 (PMID 23466516)
- NQO1 (PMID 38812125)
- PARP1 (PMID 34126166)
- PIK3CA (PMID 25002221)
- TP53 (PMID 19367635)

Ochratoxin A results in decreased expression of protein:
- ABCB6, ACOT1, ACSL5, AHNAK, AK2, ATRX, BCAM, BRD4, CBX3, CTTN, DHX8, DIABLO, DNAJC5, DPEP1, EPB41L5, EPN1, F2, FAHD1, TIMCC, FRAS1, GOLPH3, GOSR1, GTF2I, H1-0, HIBCH, HNRNPA0, IK, JUP, KIF23, LMO7, LSM2, MAVS, MKI67, MRPL10, MRPL14, MRPL50, MSMO1, PACSIN3, PDAP1, PDZK1, PLPP3, POLR1B, PRORP, RETREG3, RNF149, SART1, SCD, SCFD1, SF3A2, SF3B4, SIN3A, SLC11A2, SQLE, SRC, TACO1, TGFBR2, TIMM13, TIMM8B, TM9SF4, TPX2, UBQLN1, UHRF1, UQCC1, VASN, ZC3H14 (PMID 39638853)
- CS, FUBP1, GPI, HADHB, LMNB1, MYOF, NDUFS1, NME2, PITPNB, PSME2, PTRH2, SYVN1, TOMM70, UBA1, VAT1 (PMID 26861962)
- AIFM2, FTH1, GPX4, PRDX6, SLC7A11 (PMID 38896176)
- BAK1, BAX, BBC3, CDKN1A (PMID 19367635)
- CCNB1, CDC25C, CDK1 (PMID 20060447)
- CAPZA1, FGB (PMID 31276768)
- EPAS1, VEGFA (PMID 21554934)
- GSTO1, IGFBP1 (PMID 19287073)
- HSPA1A, HSPB1 (PMID 19051279)
- HSPA9, LONP1 (PMID 31369848)
- IDH1, OGDH (PMID 32835834)
- BCL2 (PMID 20549612)
- BCL2L1 (PMID 15056805)
- CDH1 (PMID 32617660)
- CDK2 (PMID 28286205)
- CLDN1 (PMID 30763683)
- HMOX1 (PMID 26260164)
- NFE2L2 (PMID 38812125)
- NR1I2 (PMID 26341324)
- PDCD10 (PMID 30428381)
- SDHA (PMID 24755393)
- SIGMAR1 (PMID 36587836)
- TRAP1 (PMID 33465424)

Ochratoxin A results in increased acetylation of promoter:
- ADORA2A, ASIC1, ATP2C1, ATP6V0C, BMP4, CABP1, CAPZB, CD22, CD81, CLIP2, CMTM8, COCH, COL6A1, COPZ2, CRHR1, CRLF1, CYBA, DGCR6, DNAJC4, E2F1, EPHB1, EPHB6, ERP44, FBN2, FKBP1A, FKBP2, FKBP8, GALNT11, GPC1, GPX1, GPX4, GRIN1, GSTM3, HLA-B, HLA-C, HLA-E, HLA-F, HSPA6, IFI6, IFITM3, IL13, IL17RC, MAPK4, MMP11, MRC2, MSLN, NECTIN1, NETO2, NFATC1, NOTCH1, OCLN, PEAR1, POLR2I, PPP1R14B, PRDX2, PRELP, PRKACA, PRKCSH, PTGDS, SERPINA1, SLC50A1, SLC9A8, SPATA20, SPOCK1, SPON2, ST3GAL5, TIMP2, TNFAIP3 (PMID 29098329)

Ochratoxin A metabolite results in decreased expression of mRNA:
- ABCG1, ARRDC3, ASNS, BIRC3, PRMT2IP, CEBPB, CHAC1, CSTA, DDIT3, DDIT4, EVI2A, FBXO32, FRAT1, GPR18, GPT2, HYLS1, IER3, KIF21B, NANOS1, NFE2L3, RGS2, S1PR1, SEMA3G, SESN2, SGK1, SHISA2, SLC43A1, STAM2, TMCO6, TMEM177, UCP1, XAF1, ZNF628 (PMID 24356939)
- ABI3, ANG, ARHGAP35, CDK5R1, CNTN4, CXCL8, CXCR4, ITK, LAMB1, MAPK12, MYL5, PIK3CD, PIK3R5, PLCG1, PLCG2, PLPP1, SEMA4F, SIAH1, SPHK1, THY1, UBB (PMID 26314263)

Ochratoxin A results in decreased acetylation of promoter:
- ALDH7A1, AMIGO2, ASXL1, BTN3A3, CCNA2, CDK14, CDKN2B, CEP55, CFAP53, CHEK1, CHMP7, CLASP2, CNOT2, CTNND1, CUBN, DDX21, DDX50, DMTF1, DNAJA2, ECT2, GBP1, HSPA2, IFI16, KIF18A, LDHC, MAPRE1, MTERF3, NCOA3, NUP133, PMS1, PWP1, RAD1, RAD54B, RIPK2, RNF8, TDG, TFDP2, TMEM67, TOPBP1, TRAK2, TRIB3, TSNAX, TWF1, ZBTB18, ZNF518A, ZZZ3 (PMID 29098329)

Ochratoxin A metabolite results in increased expression of mRNA:
- ACTN1, AIMP1, AZU1, CLIC4, CTNNA1, CTNNB1, EZR, F11R, ITGA4, ITGAL, ITGB2, JAM3, MAPK14, NF1, NRDC, PARD6B, PECAM1, PIK3CA, PIK3CB, PIK3CG, PRKCB, PTEN, PTK2, PTPN11, RAPGEF4, RASSF5, ROCK1, ROCK2, S100P, SPON2, SYK, TGFB2, VAV3 (PMID 26314263)
- ALDH8A1, CX3CR1, DNAJB4, GCNA, GNRH1, GPR17, HSPA5, LRRC37A3, TSPOAP1 (PMID 24356939)

Ochratoxin A results in increased phosphorylation of protein:
- AKT1, GSK3B, MAP2K1, MAP2K2, MTOR, RPS6, SRC (PMID 25002221)
- MAPK8, RPS6KA1, RPS6KB1 (PMID 31154016)
- EIF2AK3, EIF2S1 (PMID 33465424)
- MAPK1, MAPK3 (PMID 22230261)
- EZR (PMID 28286205)
- GJA1 (PMID 11711124)
- PPARG (PMID 20590410)
- TP53 (PMID 39117293)

Ochratoxin A affects the expression of mRNA:
- AMIGO2, BBOX1, GCLM, HMOX1, HPR (PMID 30008028)
- GSTM1, GSTM2, MGST1 (PMID 32905824)
- CHAC1, SLC7A11 (PMID 23824090)
- EPO, VEGFA (PMID 30876885)
- ALOX5 (PMID 26505656)

Ochratoxin A results in increased activity of protein:
- CASP3, CASP9 (PMID 15056805)
- CASP7 (PMID 25002221)
- CASP8 (PMID 27193732)
- GAL (PMID 28286205)
- GPX1 (PMID 37633472)

Ochratoxin A affects the localization of protein:
- AHR, NFE2L2, NR1I2 (PMID 30291945)
- BAX, CYCS (PMID 20549612)

Ochratoxin A affects the expression of protein:
- CCT8, EEF1A1P5, TAGLN2 (PMID 26861962)
- HIF1A, PDK1 (PMID 30876885)

Ochratoxin A results in decreased expression of:
- CEBPA, FABP4, LPL, PPARG (PMID 20590410)
- RAD51 (PMID 24525463)

Ochratoxin A results in decreased activity of protein:
- AR, THRB (PMID 27481073)
- CAT (PMID 25532488)
- PPARG (PMID 20590410)

Ochratoxin A results in increased cleavage of protein:
- CASP3 (PMID 20060447)
- CASP9 (PMID 20549612)
- PARP1 (PMID 25002221)

Ochratoxin A results in increased secretion of protein:
- CXCL8, IL18, IL1B (PMID 38301823)

Ochratoxin A results in decreased methylation of promoter:
- DDIT3, HSPA5, IPCEF1 (PMID 30559759)

Ochratoxin A results in increased methylation of promoter:
- NFE2L2, SLFN5, YARS1 (PMID 30559759)

Ochratoxin A results in decreased expression of protein modified form:
- CDC25C, CDK1 (PMID 22230261)

Ochratoxin A results in decreased phosphorylation of protein:
- MAPK9, PTEN (PMID 25002221)

Ochratoxin A analog results in increased activity of protein:
- CASP3 (PMID 27422291)

Ochratoxin A analog results in increased expression of mRNA:
- CCN4 (PMID 27422291)

Ochratoxin A analog results in decreased expression of protein:
- NR1I2 (PMID 32659470)

Ochratoxin A affects the phosphorylation of protein:
- PDK1 (PMID 25002221)

Interactions in context:
- ABCA8 protein affects the transport of ochratoxin A (PMID 12379217)
- ochratoxin A inhibits the reaction [ABCA8 protein results in increased uptake of estradiol-17 beta-glucuronide] (PMID 12379217)
- ABCC2 protein affects the export of ochratoxin A (PMID 15955639)
- ABCC2 protein affects the transport of ochratoxin A (PMID 19505989, 28532671)
- biochanin A inhibits the reaction [ABCC2 protein affects the export of ochratoxin A] (PMID 15955639)
- chrysin inhibits the reaction [ABCC2 protein affects the export of ochratoxin A] (PMID 15955639)
- Genistein inhibits the reaction [ABCC2 protein affects the export of ochratoxin A] (PMID 15955639)
- Polyphenols inhibits the reaction [ABCC2 protein affects the export of ochratoxin A] (PMID 15955639)
- Polyphenols metabolite inhibits the reaction [ABCC2 protein affects the export of ochratoxin A] (PMID 15955639)
- Quercetin inhibits the reaction [ABCC2 protein affects the export of ochratoxin A] (PMID 15955639)
- Resveratrol inhibits the reaction [ABCC2 protein affects the export of ochratoxin A] (PMID 15955639)
- ABCG2 protein affects the susceptibility to ochratoxin A (PMID 28532671)
- ABCG2 protein affects the transport of ochratoxin A (PMID 28532671)
- [Citrinin co-treated with ochratoxin A] results in decreased expression of ABHD10 protein (PMID 39638853)
- 1-(2-(3,4-dichlorophenyl)ethyl)-4-methylpiperazine promotes the reaction [ochratoxin A results in increased expression of ACSL4 protein] (PMID 38896176)
- ferrostatin-1 inhibits the reaction [ochratoxin A results in increased expression of ACSL4 protein] (PMID 38896176)
- tetrahydro-N, N-dimethyl-2,2-diphenyl-3-furanmethanamine hydrochloride inhibits the reaction [ochratoxin A results in increased expression of ACSL4 protein] (PMID 38896176)
- 4-(4-(3-(pyridin-2-yl)-1H-pyrazol-4-yl)pyridin-2-yl)-N-(tetrahydro-2H-pyran-4-yl)benzamide inhibits the reaction [ochratoxin A results in increased expression of ACTA2 protein] (PMID 35543154)
- [ochratoxin A co-treated with Citrinin] results in increased expression of ACTA2 mRNA (PMID 29673704)
- [ochratoxin A co-treated with Citrinin] results in increased expression of ACTA2 protein (PMID 29673704)
- SMAD2 affects the reaction [ochratoxin A results in increased expression of ACTA2 mRNA] (PMID 35543154)
- SMAD2 affects the reaction [ochratoxin A results in increased expression of ACTA2 protein] (PMID 35543154)
- SMAD3 affects the reaction [ochratoxin A results in increased expression of ACTA2 mRNA] (PMID 35543154)
- SMAD3 affects the reaction [ochratoxin A results in increased expression of ACTA2 protein] (PMID 35543154)
- AHR protein affects the reaction [ochratoxin A results in increased expression of GCLC mRNA] (PMID 30291945)
- AHR protein affects the reaction [ochratoxin A results in increased expression of HAVCR1 mRNA] (PMID 30291945)
- AHR protein affects the reaction [ochratoxin A results in increased expression of HMOX1 mRNA] (PMID 30291945)
- AHR protein affects the reaction [ochratoxin A results in increased expression of NFE2L2 mRNA] (PMID 30291945)
- BNIP3L protein inhibits the reaction [ochratoxin A results in decreased expression of AIFM1 mRNA] (PMID 24755393)
- 1-(2-(3,4-dichlorophenyl)ethyl)-4-methylpiperazine promotes the reaction [ochratoxin A results in decreased expression of AIFM2 protein] (PMID 38896176)
- ferrostatin-1 inhibits the reaction [ochratoxin A results in decreased expression of AIFM2 protein] (PMID 38896176)
- tetrahydro-N, N-dimethyl-2,2-diphenyl-3-furanmethanamine hydrochloride inhibits the reaction [ochratoxin A results in decreased expression of AIFM2 protein] (PMID 38896176)
- 5-((2,6-dichlorobenzyl)sulfonyl)-3-((3,5-dimethyl-4-((2-(pyrrolidin-1-ylmethyl)pyrrolidin-1-yl)carbonyl)-1H-pyrrol-2-yl)methylene)-1,3-dihydro-2H-indol-2-one inhibits the reaction [ochratoxin A results in increased phosphorylation of AKT1 protein] (PMID 25002221)
- INS protein inhibits the reaction [ochratoxin A results in decreased phosphorylation of AKT1 protein] (PMID 30287338)
- Wortmannin inhibits the reaction [ochratoxin A results in increased phosphorylation of AKT1 protein] (PMID 25002221)
- ALB protein results in decreased transport of ochratoxin A (PMID 22037670)
- 1-(2-(3,4-dichlorophenyl)ethyl)-4-methylpiperazine promotes the reaction [ochratoxin A results in increased expression of ALOX5 protein] (PMID 38896176)
- ferrostatin-1 inhibits the reaction [ochratoxin A results in increased expression of ALOX5 protein] (PMID 38896176)
- tetrahydro-N, N-dimethyl-2,2-diphenyl-3-furanmethanamine hydrochloride inhibits the reaction [ochratoxin A results in increased expression of ALOX5 protein] (PMID 38896176)
- [ochratoxin A results in decreased acetylation of AMIGO2 promoter] which results in decreased expression of AMIGO2 mRNA (PMID 29098329, 29098329)
- [Citrinin co-treated with ochratoxin A] results in decreased expression of ARRB1 protein (PMID 39638853)
- [ochratoxin A results in increased acetylation of ASIC1 promoter] which results in increased expression of ASIC1 mRNA (PMID 29098329, 29098329)
- [ochratoxin A results in decreased acetylation of ASXL1 promoter] which results in decreased expression of ASXL1 mRNA (PMID 29098329, 29098329)
- 1-(2-(3,4-dichlorophenyl)ethyl)-4-methylpiperazine promotes the reaction [ochratoxin A results in increased expression of ATG5 protein] (PMID 38896176)
- ferrostatin-1 inhibits the reaction [ochratoxin A results in increased expression of ATG5 protein] (PMID 38896176)
- tetrahydro-N, N-dimethyl-2,2-diphenyl-3-furanmethanamine hydrochloride inhibits the reaction [ochratoxin A results in increased expression of ATG5 protein] (PMID 38896176)
- 1-(2-(3,4-dichlorophenyl)ethyl)-4-methylpiperazine promotes the reaction [ochratoxin A results in increased expression of ATG7 protein] (PMID 38896176)
- ferrostatin-1 inhibits the reaction [ochratoxin A results in increased expression of ATG7 protein] (PMID 38896176)
- tetrahydro-N, N-dimethyl-2,2-diphenyl-3-furanmethanamine hydrochloride inhibits the reaction [ochratoxin A results in increased expression of ATG7 protein] (PMID 38896176)
- [ochratoxin A results in increased acetylation of ATP2C1 promoter] which results in increased expression of ATP2C1 mRNA (PMID 29098329, 29098329)
- [beauvericin co-treated with enniatins co-treated with ochratoxin A] results in increased expression of ATP6 mRNA (PMID 34015425)
- [Plant Extracts co-treated with ochratoxin A co-treated with Zearalenone co-treated with beauvericin] results in decreased expression of ATP6 mRNA (PMID 34015425)
- [Plant Extracts co-treated with ochratoxin A] results in increased expression of ATP6 mRNA (PMID 34015425)
- [ochratoxin A results in increased acetylation of ATP6V0C promoter] which results in increased expression of ATP6V0C mRNA (PMID 29098329, 29098329)
- [beauvericin co-treated with enniatins co-treated with ochratoxin A] results in decreased expression of ATP8 mRNA (PMID 34015425)
- [Plant Extracts co-treated with ochratoxin A co-treated with Zearalenone co-treated with beauvericin] results in decreased expression of ATP8 mRNA (PMID 34015425)
- [Plant Extracts co-treated with ochratoxin A] results in increased expression of ATP8 mRNA (PMID 34015425)
- [Zearalenone co-treated with ochratoxin A] results in decreased expression of ATP8 mRNA (PMID 34015425)
- BNIP3L protein inhibits the reaction [ochratoxin A results in increased expression of BAD mRNA] (PMID 24755393)
- [Citrinin co-treated with ochratoxin A] results in decreased expression of BAG3 mRNA (PMID 30428381)
- [Citrinin co-treated with ochratoxin A] results in increased expression of BAG3 mRNA (PMID 30428381)
- [Citrinin co-treated with ochratoxin A] results in decreased expression of BAK1 mRNA (PMID 30428381)
- [Citrinin co-treated with ochratoxin A] results in decreased expression of BASP1 protein (PMID 39638853)
- Acetylcysteine inhibits the reaction [ochratoxin A results in increased expression of BAX protein] (PMID 38812125)
- [Aflatoxin M1 co-treated with ochratoxin A] results in increased expression of BAX protein (PMID 34126166)
- BAX protein results in increased susceptibility to ochratoxin A (PMID 20549612)
- BNIP3L protein inhibits the reaction [ochratoxin A results in decreased expression of BAX mRNA] (PMID 24755393)
- [Gliotoxin co-treated with ochratoxin A] affects the expression of BAX mRNA (PMID 39947449)
- Oleanolic Acid inhibits the reaction [ochratoxin A results in increased expression of BAX protein] (PMID 33465424)
- TRAP1 protein affects the reaction [ochratoxin A results in increased expression of BAX protein] (PMID 33465424)
- TRAP1 protein affects the reaction [Oleanolic Acid inhibits the reaction [ochratoxin A results in increased expression of BAX protein]] (PMID 33465424)
- Ursolic Acid inhibits the reaction [ochratoxin A results in increased expression of BAX protein] (PMID 36587836)
- [Citrinin co-treated with ochratoxin A] results in decreased expression of BCAP31 protein (PMID 39638853)
- [Aflatoxin M1 co-treated with ochratoxin A] results in decreased expression of BCL2 protein (PMID 34126166)
- BCL2 protein results in decreased susceptibility to ochratoxin A (PMID 20549612)
- [Gliotoxin co-treated with ochratoxin A] results in decreased expression of BCL2 mRNA (PMID 39947449)
- Oleanolic Acid inhibits the reaction [ochratoxin A results in decreased expression of BCL2 protein] (PMID 33465424)
- TRAP1 protein affects the reaction [ochratoxin A results in decreased expression of BCL2 protein] (PMID 33465424)
- TRAP1 protein affects the reaction [Oleanolic Acid inhibits the reaction [ochratoxin A results in decreased expression of BCL2 protein]] (PMID 33465424)
- Ursolic Acid inhibits the reaction [ochratoxin A results in decreased expression of BCL2 protein] (PMID 36587836)
- BCL2L1 protein results in decreased susceptibility to ochratoxin A (PMID 20549612)
- [Citrinin co-treated with ochratoxin A] results in decreased expression of BCL2L12 mRNA (PMID 30428381)
- 4-phenylbutyric acid inhibits the reaction [ochratoxin A results in increased expression of BECN1 protein] (PMID 36058351)
- [ochratoxin A results in increased acetylation of BMP4 promoter] which results in increased expression of BMP4 mRNA (PMID 29098329, 29098329)
- BNIP3L protein inhibits the reaction [ochratoxin A results in decreased expression of SDHA mRNA] (PMID 24755393)
- BNIP3L protein inhibits the reaction [ochratoxin A results in decreased expression of SDHA protein] (PMID 24755393)
- BNIP3L protein promotes the reaction [ochratoxin A results in decreased expression of CASP9 mRNA] (PMID 24755393)
- BNIP3L protein results in increased susceptibility to ochratoxin A (PMID 24755393)
- [Citrinin co-treated with ochratoxin A] results in increased expression of BZW1 protein (PMID 39638853)
- [ochratoxin A results in increased acetylation of CABP1 promoter] which results in increased expression of CABP1 mRNA (PMID 29098329, 29098329)
- [ochratoxin A results in increased acetylation of CAPZB promoter] which results in increased expression of CAPZB mRNA (PMID 29098329, 29098329)
- [Citrinin co-treated with ochratoxin A] results in decreased expression of CASP2 mRNA (PMID 30428381)
- Acetylcysteine inhibits the reaction [ochratoxin A results in increased cleavage of CASP3 protein] (PMID 38812125)
- [Aflatoxin M1 co-treated with ochratoxin A] results in increased expression of CASP3 protein (PMID 34126166)
- Citrinin inhibits the reaction [ochratoxin A results in increased activity of CASP3 protein] (PMID 29673704)
- [Gliotoxin co-treated with ochratoxin A] results in increased expression of CASP3 mRNA (PMID 39947449)
- ochratoxin A results in increased cleavage of and results in increased activity of CASP3 protein (PMID 19367635, 20549612)
- Oleanolic Acid inhibits the reaction [ochratoxin A results in increased cleavage of CASP3 protein] (PMID 33465424)
- U 0126 inhibits the reaction [ochratoxin A results in increased activity of CASP3 protein] (PMID 25002221)
- Wortmannin promotes the reaction [ochratoxin A results in increased activity of CASP3 protein] (PMID 25002221)
- U 0126 inhibits the reaction [ochratoxin A results in increased activity of CASP7 protein] (PMID 25002221)
- Wortmannin promotes the reaction [ochratoxin A results in increased activity of CASP7 protein] (PMID 25002221)
- Acetylcysteine inhibits the reaction [ochratoxin A results in increased cleavage of CASP9 protein] (PMID 38812125)
- ochratoxin A results in increased cleavage of and results in increased activity of CASP9 protein (PMID 19367635)
- Oleanolic Acid inhibits the reaction [ochratoxin A results in increased cleavage of CASP9 protein] (PMID 33465424)
- [fumonisin B1 co-treated with ochratoxin A] results in increased activity of CAT protein (PMID 37633472)
- Quercetin inhibits the reaction [ochratoxin A results in decreased activity of CAT protein] (PMID 25532488)
- [ochratoxin A results in decreased acetylation of CCNA2 promoter] which results in decreased expression of CCNA2 mRNA (PMID 29098329, 29098329)
- 2-(2-amino-3-methoxyphenyl)-4H-1-benzopyran-4-one inhibits the reaction [ochratoxin A inhibits the reaction [CDK1 protein binds to CCNB1 protein]] (PMID 22230261)
- 2-(2-amino-3-methoxyphenyl)-4H-1-benzopyran-4-one inhibits the reaction [ochratoxin A results in decreased expression of CCNB1 protein] (PMID 22230261)
- 4-phenylbutyric acid inhibits the reaction [ochratoxin A results in decreased expression of CCNB1 protein] (PMID 36058351)
- [Citrinin co-treated with ochratoxin A] results in decreased expression of CCNB1 mRNA (PMID 30428381)
- MAPK14 protein promotes the reaction [ochratoxin A inhibits the reaction [CDK1 protein binds to CCNB1 protein]] (PMID 22230261)
- MAPK14 protein promotes the reaction [ochratoxin A results in decreased expression of CCNB1 protein] (PMID 22230261)
- MAPK1 protein promotes the reaction [ochratoxin A inhibits the reaction [CDK1 protein binds to CCNB1 protein]] (PMID 22230261)
- MAPK1 protein promotes the reaction [ochratoxin A results in decreased expression of CCNB1 protein] (PMID 22230261)
- MLH1 protein affects the reaction [ochratoxin A results in decreased expression of CCNB1 protein] (PMID 39117293)
- ochratoxin A inhibits the reaction [CCNB1 protein binds to CDK1 protein] (PMID 20060447)
- ochratoxin A inhibits the reaction [CDK1 protein binds to CCNB1 protein] (PMID 22230261)
- SB 203580 inhibits the reaction [ochratoxin A inhibits the reaction [CDK1 protein binds to CCNB1 protein]] (PMID 22230261)
